IIP-effectors in FOXJ1 regulatory network and their probable ciliary associations
Identification of Important Effector Proteins in the FOXJ1 Transcriptional Network Associated With Ciliogenesis and Ciliary Function. Ishita Mukherjee, et al. Front Genet. 2019;10:23. PMC6405523, F4

IIP-effectors in FOXJ1 regulatory network and their probable ciliary associations. Probable cilia associated pathways or processes that the IIP-effectors and their network interactors may participate in were determined with the help of pathway enrichment and GO analysis and such possible ciliary role(s) of each IIP-effector is depicted. The edge color denotes the ciliary process(es) or pathway(s) the gene/protein is/are associated with. Fold changes in genes differentially expressed in Choksi et al. expression study () or PCD case study () are mapped onto the protein nodes.

Automatic matches of the figure's words to Homo sapiens gene names (unchecked): ACD, SKIL, MYC, APOE, POT1, HEY2, SP1, VDAC3, TP53, E2F1, TERF1, TERF2IP, HTT, PIAS4, ATXN10, TINF2, STOM, TUBB3, CDC20, TTC12, VHL, TRAPPC9, CEP164, SKP2, INTU, CP, MAP3K2, CTNNB1, APC, FBF1, PACRG, CDK18, HSP90AA1, BTRC, FKBP5, NME7, UBC, TRIM32, SKP1, VCP, GSK3B, RELA, PSMC3, OGT, IKBKG, IFT88, TBK1, ATXN1, APP, DYNLL2, DNAAF19, IFT57, MEOX2, DAB1, SOCS3, BIRC2, RIPK3, PARD3, ACTN2, DLG4, FOXJ1, EXOC4, NPHP3, FADD, NLGN3, TOPORS, SYNCRIP, FLNA, BIRC3, GRB2, PKD2, GLRX3, EEF1A1, CDC42, CEP128, SSX2IP, PARD6A, RHO, FAM161A, BBS4, PRPF31, BAIAP2, EP300, CDC25A, PRKCZ, MAPK14, BBS2
Automatic matches of the figure's words to Mus musculus gene names (unchecked): Acd, Skil, Myc, Apoe, Hey2, Sp1, Vdac3, E2f1, Terf1, Terf2ip, Htt, Pias4, Smad4, Atxn10, Tinf2, Stom, Tubb3, Cdc20, Ttc12, Vhl, Trappc9, Cep164, Skp2, Intu, Cp, Map3k2, Ctnnb1, Apc, Fbf1, Pacrg, Cdk18, Hsp90aa1, Btrc, Fkbp5, Nme7, Ubc, Trim32, Skp1, Vcp, Gsk3b, Rela, Psmc3, Ogt, Ikbkg, Ift88, Tbk1, Atxn1, App, Dynll2, Dnaaf19, Ift57, Meox2, Dab1, Socs3, Birc2, Ripk3, Pard3, Actn2, Dlg4, Foxj1, Exoc4, Nphp3, Fadd, Nlgn3, Topors, Syncrip, Flna, Grb2, Pkd2, Glrx3, Eef1a1, Cdc42, Cep128, Ssx2ip, Pard6a, Rho, Fam161a, Bbs4, Prpf31, Baiap2, Ep300, Cdc25a, Prkcz, Mapk14, ap, Apk, Bbs2
